# L-aspartate biosynthesis (ASPARTATESYN-PWY)

Organism: Pseudomonas aeruginosa PAO1
Source: PAMDB

## Proteins
Arginine:Pyruvate Transaminas, AruH ASPAT (aruH, PA4976)

## Metabolites
oxaloacetate; L-aspartate; alpha-Ketoglutarate; L-glutamate